DNA polymerase III subunit beta (dnaN, PA0002)

Organism: Pseudomonas aeruginosa PAO1
Location: Cytoplasm
General function: Involved in DNA binding
Specific function: DNA polymerase III is a complex, multichain enzyme responsible for most of the replicative synthesis in bacteria. This DNA polymerase also exhibits 3' to 5' exonuclease activity. The beta chain is required for initiation of replication once it is clamped onto DNA, it slides freely (bidirectional and ATP- independent) along duplex DNA

Gene Ontology
Component: DNA polymerase complex; DNA polymerase III complex; macromolecular complex; protein complex
Function: 3'-5' exonuclease activity; binding; catalytic activity; DNA binding; DNA polymerase activity; DNA-directed DNA polymerase activity; exonuclease activity; hydrolase activity; hydrolase activity, acting on ester bonds; nuclease activity; nucleic acid binding; nucleotidyltransferase activity; transferase activity; transferase activity, transferring phosphorus-containing groups
Process: cellular macromolecule metabolic process; DNA metabolic process; DNA replication; macromolecule metabolic process; metabolic process